MNXR99272: Beta oxidation of long chain fatty acid

Reaction: NADH + 2,6-dimethylheptanoyl-CoA + acetyl-CoA + FADH2 + 3 H(+) = 4,8-dimethylnonanoyl-CoA + FAD + CoA + NAD(+) + H2O
Mass and charge balanced.

The same reaction in each source database:
- BiGG FAOXC11_cho (Beta oxidation of long chain fatty acid): Acetyl-CoA + Flavin adenine dinucleotide reduced + H+ + Nicotinamide adenine dinucleotide - reduced + 2,6 dimethylheptanoyl-CoA = Coenzyme A + Flavin adenine dinucleotide oxidized + H2O H2O + Nicotinamide adenine dinucleotide + 4,8 dimethylnonanoyl-CoA
- VMH FAOXC9BRC7BRm: Water + Nicotinamide adenine dinucleotide + Coenzyme A + Flavin adenine dinucleotide oxidized + 4,8 dimethylnonanoyl-CoA => 3 h + Nicotinamide adenine dinucleotide - reduced + Acetyl-CoA + Flavin adenine dinucleotide reduced + 2,6-dimethyl heptanoylcoa
